NPIPA2 (Homo sapiens): relations recorded in Comparative Toxicogenomics Database

NPIPA2 is affected by all-trans-retinoic acid [PMID 33167477]; chromium(6+) [PMID 30690063]; xylitol [PMID 32275922].